SLC34A3 (Homo sapiens): relations recorded in Recon X
The pairs below are inferred automatically from reactions and complexes. Any citations are for those, not for the pair itself.

SLC34A3 catalyses a step that follows the step catalysed by ATP1A1 [PMID 2078500, 2430951, 2477373, 2559024, 2838329, 8288239 and 28 more]; ATP1A2 [PMID 2078500, 2430951, 2477373, 2559024, 2838329, 8288239 and 28 more]; ATP1A3 [PMID 2078500, 2430951, 2477373, 2559024, 2838329, 8288239 and 28 more]; ATP1A4 [PMID 2078500, 2430951, 2477373, 2559024, 2838329, 8288239 and 28 more]; ATP1B1 [PMID 2078500, 2430951, 2477373, 2559024, 2838329, 8288239 and 28 more]; ATP1B2 [PMID 2078500, 2430951, 2477373, 2559024, 2838329, 8288239 and 28 more]; ATP1B3 [PMID 2078500, 2430951, 2477373, 2559024, 2838329, 8288239 and 28 more]; ATP1B4 [PMID 8815811, 8833915, 9159180, 10456317, 12750889, 12759754 and 1 more]; CLTRN [PMID 8815811, 12750889, 12759754, 12811560, 15632147, 18195088 and 3 more]; RRM1 [PMID 1324004, 2206910, 8815811, 12719981, 12750889, 12759754 and 6 more]; RRM2 [PMID 1324004, 2206910, 8815811, 12719981, 12750889, 12759754 and 6 more]; RRM2B [PMID 1324004, 2206910, 8815811, 12719981, 12750889, 12759754 and 6 more]; SLC10A2 [PMID 6469982, 7592981, 8132774, 8815811, 9109432, 12750889 and 4 more]; SLC12A1 [PMID 7629105, 8640224, 8815811, 10617769, 12657561, 12739168 and 3 more]; SLC12A3 [PMID 8528245, 8670281, 8812482, 8815811, 12739168, 12750889 and 2 more]; SLC13A1 [PMID 8815811, 10811962, 11161786, 12750889, 12759754, 12811560]; SLC13A2 [PMID 8815811, 8946005, 8967342, 12177002, 12445824, 12750889 and 2 more]; SLC13A3 [PMID 8815811, 10099705, 10794676, 12750889, 12759754, 12811560]; SLC13A4 [PMID 8815811, 10535998, 12750889, 12759754, 12811560, 15607730]; SLC13A5 [PMID 8815811, 8946005, 8967342, 12177002, 12445824, 12750889 and 2 more]; SLC1A1 [PMID 8815811, 12750889, 12759754, 12811560, 14530974]; SLC1A2 [PMID 8815811, 12750889, 12759754, 12811560, 14530974]; SLC1A4 [PMID 8815811, 11824937, 12750889, 12759754, 12811560, 14502423 and 1 more]; SLC1A5 [PMID 8815811, 12750889, 12759754, 12811560, 14530974]; SLC1A6 [PMID 8815811, 12750889, 12759754, 12811560, 14530974].
SLC34A3 catalyses a step that follows the step catalysed by SLC1A7 [PMID 8815811, 12750889, 12759754, 12811560, 14530974]; SLC22A5 [PMID 8815811, 10747860, 10891391, 10930503, 11133652, 11325958 and 5 more]; SLC23A1 [PMID 8815811, 10471399, 10556483, 10556521, 10631088, 11396616 and 6 more]; SLC24A2 [PMID 8815811, 9478004, 10484410, 10662833, 11294880, 12379639 and 4 more]; SLC24A3 [PMID 8815811, 9478004, 10484410, 10662833, 11294880, 12379639 and 4 more]; SLC25A20 [PMID 8815811, 10823827, 12750889, 12759754, 12811560]; SLC27A2 [PMID 8815811, 10479480, 12750889, 12759754, 12811560, 12856180 and 1 more]; SLC27A3 [PMID 8815811, 9878842, 12750889, 12759754, 12811560, 12856180 and 1 more]; SLC27A4 [PMID 8815811, 9878842, 12750889, 12759754, 12811560, 12856180 and 1 more]; SLC27A5 [PMID 8815811, 10479480, 12750889, 12759754, 12811560, 12856180 and 1 more]; SLC28A2 [PMID 8815811, 12750889, 12759754, 12811560, 12856181]; SLC28A3 [PMID 8815811, 12750889, 12759754, 12811560, 12856181]; SLC38A1 [PMID 1348489, 1376926, 7534987, 8815811, 8954799, 10391915 and 13 more]; SLC38A2 [PMID 1348489, 7534987, 8815811, 8954799, 10747860, 10891391 and 11 more]; SLC38A3 [PMID 8815811, 10823827, 12750889, 12759754, 12811560, 12845534 and 1 more]; SLC38A4 [PMID 1348489, 1376926, 7534987, 8815811, 8954799, 10391915 and 13 more]; SLC38A5 [PMID 8815811, 10823827, 12750889, 12759754, 12811560, 12845534 and 1 more]; SLC3A1 [PMID 8815811, 12750889, 12759754, 12811560, 14770310]; SLC3A2 [PMID 1348489, 1376926, 7534987, 8815811, 8954799, 10391915 and 13 more]; SLC4A10 [PMID 8815811, 12750889, 12759754, 12811560, 14722772]; SLC4A7 [PMID 2078500, 8288239, 8302848, 8327470, 8815811, 9235899 and 24 more]; SLC4A8 [PMID 8815811, 12750889, 12759754, 12811560, 14722772]; SLC5A1 [PMID 8815811, 12750889, 12759754, 12811560, 14642859, 20522896]; SLC5A10 [PMID 1372904, 1415574, 7537337, 7789985, 8282810, 8815811 and 7 more]; SLC5A11 [PMID 1372904, 7537337, 7789985, 8815811, 12039040, 12133831 and 5 more].
SLC34A3 catalyses a step that follows the step catalysed by SLC5A12 [PMID 1372904, 1415574, 7537337, 7789985, 8282810, 8815811 and 7 more]; SLC5A2 [PMID 1372904, 1415574, 7537337, 7789985, 8282810, 8815811 and 7 more]; SLC5A3 [PMID 1372904, 1415574, 7537337, 7789985, 8282810, 8815811 and 9 more]; SLC5A5 [PMID 8559252, 8806637, 8815811, 9341168, 10893432, 11034615 and 6 more]; SLC5A7 [PMID 8815811, 11027560, 11068039, 12675135, 12750889, 12759754 and 1 more]; SLC5A9 [PMID 1372904, 1415574, 7537337, 7789985, 8282810, 8815811 and 8 more]; SLC6A1 [PMID 8815811, 12719981, 12750889, 12759754, 12811560]; SLC6A11 [PMID 8815811, 12719981, 12750889, 12759754, 12811560]; SLC6A12 [PMID 8815811, 12719981, 12750889, 12759754, 12811560]; SLC6A13 [PMID 8815811, 12719981, 12750889, 12759754, 12811560]; SLC6A14 [PMID 1348489, 1376926, 7534987, 8815811, 8954799, 10391915 and 16 more]; SLC6A2 [PMID 8815811, 12719981, 12750889, 12759754, 12811560]; SLC6A20 [PMID 8815811, 12750889, 12759754, 12811560, 15632147, 18195088 and 3 more]; SLC6A3 [PMID 8815811, 12719981, 12750889, 12759754, 12811560]; SLC6A4 [PMID 8815811, 12719981, 12750889, 12759754, 12811560]; SLC6A5 [PMID 8815811, 12719981, 12750889, 12759754, 12811560]; SLC6A6 [PMID 1324004, 2206910, 8010975, 8815811, 12719981, 12750889 and 6 more]; SLC6A7 [PMID 8815811, 12719981, 12750889, 12759754, 12811560]; SLC6A8 [PMID 8815811, 12719981, 12750889, 12759754, 12811560]; SLC7A1 [PMID 1348489, 1376926, 7534987, 8815811, 8954799, 10391915 and 13 more]; SLC7A2 [PMID 1348489, 1376926, 7534987, 8815811, 8954799, 10391915 and 13 more]; SLC7A3 [PMID 1348489, 1376926, 7534987, 8815811, 8954799, 10391915 and 13 more]; SLC7A5 [PMID 8815811, 12750889, 12759754, 12811560, 14770309, 14770310]; SLC7A6 [PMID 8815811, 11546643, 12750889, 12759754, 12811560, 14770309 and 2 more]; SLC7A7 [PMID 8815811, 11546643, 12750889, 12759754, 12811560, 14770310 and 1 more].
SLC34A3 catalyses a step that follows the step catalysed by SLC8A2 [PMID 2484986, 8815811, 12406570, 12750889, 12759754, 12811560]; SLC9A1 [PMID 2536298, 2581505, 7631746, 8199403, 8595899, 8815811 and 5 more]; SLC9A2 [PMID 2536298, 2581505, 7631746, 8199403, 8595899, 8815811 and 5 more]; SLC9A3 [PMID 2536298, 2581505, 7631746, 8199403, 8595899, 8815811 and 5 more]; SLC9A7 [PMID 8815811, 11279194, 12750889, 12759754, 12811560, 15522866]; SLC9A8 [PMID 8815811, 11279194, 12750889, 12759754, 12811560, 15522866].
SLC34A3 catalyses a step that precedes the step catalysed by ATP1A1 [PMID 2078500, 2430951, 2477373, 2559024, 2838329, 8288239 and 26 more]; ATP1A2 [PMID 2078500, 2430951, 2477373, 2559024, 2838329, 8288239 and 26 more]; ATP1A3 [PMID 2078500, 2430951, 2477373, 2559024, 2838329, 8288239 and 26 more]; ATP1A4 [PMID 2078500, 2430951, 2477373, 2559024, 2838329, 8288239 and 26 more]; ATP1B1 [PMID 2078500, 2430951, 2477373, 2559024, 2838329, 8288239 and 26 more]; ATP1B2 [PMID 2078500, 2430951, 2477373, 2559024, 2838329, 8288239 and 26 more]; ATP1B3 [PMID 2078500, 2430951, 2477373, 2559024, 2838329, 8288239 and 26 more]; ATP1B4 [PMID 8815811, 8833915, 9159180, 10456317, 12750889, 12759754 and 1 more]; CLTRN [PMID 8815811, 12750889, 12759754, 12811560, 15632147, 18195088 and 3 more]; RRM1 [PMID 1324004, 2206910, 8815811, 12719981, 12750889, 12759754 and 6 more]; RRM2 [PMID 1324004, 2206910, 8815811, 12719981, 12750889, 12759754 and 6 more]; RRM2B [PMID 1324004, 2206910, 8815811, 12719981, 12750889, 12759754 and 6 more]; SLC10A2 [PMID 6469982, 7592981, 8132774, 8815811, 9109432, 12750889 and 4 more]; SLC12A1 [PMID 7629105, 8640224, 8815811, 10617769, 12657561, 12739168 and 3 more]; SLC12A3 [PMID 8528245, 8670281, 8812482, 8815811, 12739168, 12750889 and 2 more]; SLC13A1 [PMID 8815811, 10811962, 11161786, 12750889, 12759754, 12811560]; SLC13A2 [PMID 8815811, 8946005, 8967342, 12177002, 12445824, 12750889 and 2 more]; SLC13A3 [PMID 8815811, 10099705, 10794676, 12750889, 12759754, 12811560]; SLC13A4 [PMID 8815811, 10535998, 12750889, 12759754, 12811560, 15607730]; SLC13A5 [PMID 8815811, 8946005, 8967342, 12177002, 12445824, 12750889 and 2 more]; SLC1A1 [PMID 8815811, 12750889, 12759754, 12811560, 14530974]; SLC1A2 [PMID 8815811, 12750889, 12759754, 12811560, 14530974]; SLC1A4 [PMID 8815811, 11824937, 12750889, 12759754, 12811560, 14502423 and 1 more]; SLC1A5 [PMID 8815811, 12750889, 12759754, 12811560, 14530974]; SLC1A6 [PMID 8815811, 12750889, 12759754, 12811560, 14530974].
SLC34A3 catalyses a step that precedes the step catalysed by SLC1A7 [PMID 8815811, 12750889, 12759754, 12811560, 14530974]; SLC22A5 [PMID 8815811, 10747860, 10891391, 10930503, 11133652, 11325958 and 5 more]; SLC23A1 [PMID 8815811, 10471399, 10556483, 10556521, 10631088, 11396616 and 6 more]; SLC24A2 [PMID 8815811, 9478004, 10484410, 10662833, 11294880, 12379639 and 4 more]; SLC24A3 [PMID 8815811, 9478004, 10484410, 10662833, 11294880, 12379639 and 4 more]; SLC25A20 [PMID 8815811, 10823827, 12750889, 12759754, 12811560]; SLC27A2 [PMID 8815811, 10479480, 12750889, 12759754, 12811560, 12856180 and 1 more]; SLC27A3 [PMID 8815811, 9878842, 12750889, 12759754, 12811560, 12856180 and 1 more]; SLC27A4 [PMID 8815811, 9878842, 12750889, 12759754, 12811560, 12856180 and 1 more]; SLC27A5 [PMID 8815811, 10479480, 12750889, 12759754, 12811560, 12856180 and 1 more]; SLC28A2 [PMID 8815811, 12750889, 12759754, 12811560, 12856181]; SLC28A3 [PMID 8815811, 12750889, 12759754, 12811560, 12856181]; SLC38A1 [PMID 1348489, 1376926, 7534987, 8815811, 8954799, 10391915 and 13 more]; SLC38A2 [PMID 1348489, 7534987, 8815811, 8954799, 10747860, 10891391 and 11 more]; SLC38A3 [PMID 8815811, 10823827, 12750889, 12759754, 12811560, 12845534 and 1 more]; SLC38A4 [PMID 1348489, 1376926, 7534987, 8815811, 8954799, 10391915 and 13 more]; SLC38A5 [PMID 8815811, 10823827, 12750889, 12759754, 12811560, 12845534 and 1 more]; SLC3A1 [PMID 8815811, 12750889, 12759754, 12811560, 14770310]; SLC3A2 [PMID 1348489, 1376926, 7534987, 8815811, 8954799, 10391915 and 13 more]; SLC4A10 [PMID 8815811, 12750889, 12759754, 12811560, 14722772]; SLC4A7 [PMID 2078500, 8288239, 8302848, 8327470, 8815811, 9235899 and 22 more]; SLC4A8 [PMID 8815811, 12750889, 12759754, 12811560, 14722772]; SLC5A1 [PMID 1372904, 2490366, 7537337, 7789985, 8063771, 8559252 and 14 more]; SLC5A10 [PMID 1372904, 1415574, 7537337, 7789985, 8282810, 8815811 and 7 more]; SLC5A11 [PMID 1372904, 7537337, 7789985, 8815811, 12039040, 12133831 and 5 more].
SLC34A3 catalyses a step that precedes the step catalysed by SLC5A12 [PMID 1372904, 1415574, 7537337, 7789985, 8282810, 8815811 and 7 more]; SLC5A2 [PMID 1372904, 1415574, 7537337, 7789985, 8282810, 8815811 and 7 more]; SLC5A3 [PMID 1372904, 1415574, 2490366, 7537337, 7789985, 8063771 and 18 more]; SLC5A5 [PMID 1372904, 2490366, 7537337, 7789985, 8063771, 8559252 and 12 more]; SLC5A7 [PMID 8815811, 11027560, 11068039, 12675135, 12750889, 12759754 and 1 more]; SLC5A9 [PMID 1372904, 1415574, 7537337, 7789985, 8282810, 8815811 and 8 more]; SLC6A1 [PMID 8815811, 12719981, 12750889, 12759754, 12811560]; SLC6A11 [PMID 8815811, 12719981, 12750889, 12759754, 12811560]; SLC6A12 [PMID 8815811, 12719981, 12750889, 12759754, 12811560]; SLC6A13 [PMID 8815811, 12719981, 12750889, 12759754, 12811560]; SLC6A14 [PMID 1348489, 1376926, 7534987, 8815811, 8954799, 10391915 and 16 more]; SLC6A2 [PMID 8815811, 12719981, 12750889, 12759754, 12811560]; SLC6A20 [PMID 8815811, 12750889, 12759754, 12811560, 15632147, 18195088 and 3 more]; SLC6A3 [PMID 8815811, 12719981, 12750889, 12759754, 12811560]; SLC6A4 [PMID 8815811, 12719981, 12750889, 12759754, 12811560]; SLC6A5 [PMID 8815811, 12719981, 12750889, 12759754, 12811560]; SLC6A6 [PMID 1324004, 2206910, 8010975, 8815811, 12719981, 12750889 and 6 more]; SLC6A7 [PMID 8815811, 12719981, 12750889, 12759754, 12811560]; SLC6A8 [PMID 8815811, 12719981, 12750889, 12759754, 12811560]; SLC7A1 [PMID 1348489, 1376926, 7534987, 8815811, 8954799, 10391915 and 13 more]; SLC7A2 [PMID 1348489, 1376926, 7534987, 8815811, 8954799, 10391915 and 13 more]; SLC7A3 [PMID 1348489, 1376926, 7534987, 8815811, 8954799, 10391915 and 13 more]; SLC7A5 [PMID 8815811, 12750889, 12759754, 12811560, 14770309, 14770310]; SLC7A6 [PMID 8815811, 11546643, 12750889, 12759754, 12811560, 14770309 and 2 more]; SLC7A7 [PMID 8815811, 11546643, 12750889, 12759754, 12811560, 14770310 and 1 more].
SLC34A3 catalyses a step that precedes the step catalysed by SLC8A2 [PMID 2484986, 8815811, 12406570, 12750889, 12759754, 12811560]; SLC9A1 [PMID 2536298, 2581505, 7631746, 7759094, 8199403, 8595899 and 7 more]; SLC9A2 [PMID 2536298, 2581505, 7631746, 7759094, 8199403, 8595899 and 7 more]; SLC9A3 [PMID 2536298, 2581505, 7631746, 7759094, 8199403, 8595899 and 7 more]; SLC9A4 [PMID 2536298, 2581505, 7631746, 7759094, 8199403, 8595899 and 7 more]; SLC9A7 [PMID 2078500, 8288239, 8302848, 8327470, 8815811, 10198426 and 13 more]; SLC9A8 [PMID 2078500, 8288239, 8302848, 8327470, 8815811, 10198426 and 12 more].
SLC34A3 controls transport of the chemical Sodium [PMID 8815811, 12750889, 12759754, 12811560].